delta-tocopherol
Cavia, Comparative Toxicogenomics Database, MeSH C479072

Interactions in context:
- [alpha-Tocopherol co-treated with delta-tocopherol co-treated with gamma-Tocopherol co-treated with Acetylcysteine] inhibits the reaction [2-chloroethyl ethyl sulfide results in increased expression of ATF2 protein] (PMID 19464336)
- [alpha-Tocopherol co-treated with gamma-Tocopherol co-treated with delta-tocopherol co-treated with Acetylcysteine] inhibits the reaction [2-chloroethyl ethyl sulfide results in increased expression of CCND1 protein] (PMID 19464336)
- [alpha-Tocopherol co-treated with delta-tocopherol co-treated with gamma-Tocopherol co-treated with Acetylcysteine] inhibits the reaction [2-chloroethyl ethyl sulfide results in increased activity of and results in increased expression of FOS protein] (PMID 19464336)
- [alpha-Tocopherol co-treated with delta-tocopherol co-treated with gamma-Tocopherol co-treated with Acetylcysteine] inhibits the reaction [2-chloroethyl ethyl sulfide results in increased activity of and results in increased expression of FOSB protein] (PMID 19464336)
- [alpha-Tocopherol co-treated with delta-tocopherol co-treated with gamma-Tocopherol co-treated with Acetylcysteine] inhibits the reaction [2-chloroethyl ethyl sulfide results in increased activity of and results in increased expression of FOSL1 protein] (PMID 19464336)
- [alpha-Tocopherol co-treated with delta-tocopherol co-treated with gamma-Tocopherol co-treated with Acetylcysteine] inhibits the reaction [2-chloroethyl ethyl sulfide affects the activity of and results in increased expression of FOSL2 protein] (PMID 19464336)
- [alpha-Tocopherol co-treated with delta-tocopherol co-treated with gamma-Tocopherol co-treated with Acetylcysteine] inhibits the reaction [2-chloroethyl ethyl sulfide results in increased activity of JUN protein modified form] (PMID 19464336)
- [alpha-Tocopherol co-treated with delta-tocopherol co-treated with gamma-Tocopherol co-treated with Acetylcysteine] inhibits the reaction [2-chloroethyl ethyl sulfide results in increased expression of JUN protein] (PMID 19464336)
- [alpha-Tocopherol co-treated with delta-tocopherol co-treated with gamma-Tocopherol co-treated with Acetylcysteine] inhibits the reaction [2-chloroethyl ethyl sulfide results in increased activity of and results in increased expression of JUNB protein] (PMID 19464336)
- [alpha-Tocopherol co-treated with delta-tocopherol co-treated with gamma-Tocopherol co-treated with Acetylcysteine] inhibits the reaction [2-chloroethyl ethyl sulfide results in increased activity of and results in increased expression of JUND protein] (PMID 19464336)
- [alpha-Tocopherol co-treated with gamma-Tocopherol co-treated with delta-tocopherol co-treated with Acetylcysteine] inhibits the reaction [2-chloroethyl ethyl sulfide results in increased expression of MAPK1 protein] (PMID 19464336)
- [alpha-Tocopherol co-treated with gamma-Tocopherol co-treated with delta-tocopherol co-treated with Acetylcysteine] inhibits the reaction [2-chloroethyl ethyl sulfide results in increased expression of MAPK3 protein] (PMID 19464336)
- [alpha-Tocopherol co-treated with gamma-Tocopherol co-treated with delta-tocopherol co-treated with Acetylcysteine] inhibits the reaction [2-chloroethyl ethyl sulfide results in increased expression of PCNA protein] (PMID 19464336)
- [alpha-Tocopherol co-treated with gamma-Tocopherol co-treated with delta-tocopherol co-treated with Acetylcysteine] inhibits the reaction [2-chloroethyl ethyl sulfide results in increased expression of TNF protein] (PMID 19464336)
